Gys1 (MGI:MGI:101805)
Organism: Mus musculus
Type: Gene Ontology causal activity model

Annotated activities:
- Gys1 has alpha-1,4-glucan glucosyltransferase (UDP-glucose donor) activity [PMID 15282316]
- Gys1 acts causally upstream of or within heart development [PMID 15282316]
- Gys1 acts causally upstream of or within glycogen biosynthetic process [PMID 15282316]
- Gys1 has protein binding; input Epm2aip1 [PMID 24142699]
Other statements:
- Gys1 (located in cytoplasm) [PMID 17908927]
- Gys1 (located in inclusion body) [PMID 17908927]